monoisononylphthalate (part 2 of 3)
Mus musculus, Comparative Toxicogenomics Database, MeSH C471400

- [monoethyl phthalate co-treated with mono-(2-ethylhexyl)phthalate co-treated with monobutyl phthalate co-treated with monoisononylphthalate co-treated with mono-isobutyl phthalate co-treated with mono-benzyl phthalate] affects the expression of FRZB mRNA (PMID 39752319)
- [monoethyl phthalate co-treated with mono-(2-ethylhexyl)phthalate co-treated with mono-isobutyl phthalate co-treated with monoisononylphthalate co-treated with mono-benzyl phthalate] results in decreased expression of FSHR mRNA (PMID 31884101)
- [monoethyl phthalate co-treated with mono-(2-ethylhexyl)phthalate co-treated with monobutyl phthalate co-treated with monoisononylphthalate co-treated with mono-isobutyl phthalate co-treated with mono-benzyl phthalate] affects the expression of GAS6 mRNA (PMID 39752319)
- [monoethyl phthalate co-treated with mono-(2-ethylhexyl)phthalate co-treated with monobutyl phthalate co-treated with monoisononylphthalate co-treated with mono-isobutyl phthalate co-treated with mono-benzyl phthalate] affects the expression of GCLM mRNA (PMID 39752319)
- [monoethyl phthalate co-treated with mono-(2-ethylhexyl)phthalate co-treated with monobutyl phthalate co-treated with monoisononylphthalate co-treated with mono-isobutyl phthalate co-treated with mono-benzyl phthalate] affects the expression of GCNT1 mRNA (PMID 39752319)
- [monoethyl phthalate co-treated with mono-(2-ethylhexyl)phthalate co-treated with monobutyl phthalate co-treated with monoisononylphthalate co-treated with mono-isobutyl phthalate co-treated with mono-benzyl phthalate] affects the expression of GGH mRNA (PMID 39752319)
- [monoethyl phthalate co-treated with mono-(2-ethylhexyl)phthalate co-treated with monobutyl phthalate co-treated with monoisononylphthalate co-treated with mono-isobutyl phthalate co-treated with mono-benzyl phthalate] affects the expression of GLUL mRNA (PMID 39752319)
- [monoethyl phthalate co-treated with mono-(2-ethylhexyl)phthalate co-treated with monobutyl phthalate co-treated with monoisononylphthalate co-treated with mono-isobutyl phthalate co-treated with mono-benzyl phthalate] affects the expression of GMNN mRNA (PMID 39752319)
- [monoethyl phthalate co-treated with mono-(2-ethylhexyl)phthalate co-treated with monobutyl phthalate co-treated with monoisononylphthalate co-treated with mono-isobutyl phthalate co-treated with mono-benzyl phthalate] affects the expression of GPAM mRNA (PMID 39752319)
- [monoethyl phthalate co-treated with mono-(2-ethylhexyl)phthalate co-treated with mono-isobutyl phthalate co-treated with monoisononylphthalate co-treated with mono-benzyl phthalate] results in decreased expression of GPX1 mRNA (PMID 31884101)
- [monoethyl phthalate co-treated with mono-(2-ethylhexyl)phthalate co-treated with monobutyl phthalate co-treated with monoisononylphthalate co-treated with mono-isobutyl phthalate co-treated with mono-benzyl phthalate] affects the expression of GPX7 mRNA (PMID 39752319)
- [monoethyl phthalate co-treated with mono-(2-ethylhexyl)phthalate co-treated with monobutyl phthalate co-treated with monoisononylphthalate co-treated with mono-isobutyl phthalate co-treated with mono-benzyl phthalate] affects the expression of GREM1 mRNA (PMID 39752319)
- [monoethyl phthalate co-treated with mono-(2-ethylhexyl)phthalate co-treated with mono-isobutyl phthalate co-treated with monoisononylphthalate co-treated with mono-benzyl phthalate] results in increased expression of GSR mRNA (PMID 31884101)
- [monoethyl phthalate co-treated with mono-(2-ethylhexyl)phthalate co-treated with monobutyl phthalate co-treated with monoisononylphthalate co-treated with mono-isobutyl phthalate co-treated with mono-benzyl phthalate] affects the expression of H1F4 mRNA (PMID 39752319)
- [monoethyl phthalate co-treated with mono-(2-ethylhexyl)phthalate co-treated with monobutyl phthalate co-treated with monoisononylphthalate co-treated with mono-isobutyl phthalate co-treated with mono-benzyl phthalate] affects the expression of H2AC10 mRNA (PMID 39752319)
- [monoethyl phthalate co-treated with mono-(2-ethylhexyl)phthalate co-treated with monobutyl phthalate co-treated with monoisononylphthalate co-treated with mono-isobutyl phthalate co-treated with mono-benzyl phthalate] affects the expression of H2AX mRNA (PMID 39752319)
- [monoethyl phthalate co-treated with mono-(2-ethylhexyl)phthalate co-treated with monobutyl phthalate co-treated with monoisononylphthalate co-treated with mono-isobutyl phthalate co-treated with mono-benzyl phthalate] affects the expression of H3C3 mRNA (PMID 39752319)
- [monoethyl phthalate co-treated with mono-(2-ethylhexyl)phthalate co-treated with monobutyl phthalate co-treated with monoisononylphthalate co-treated with mono-isobutyl phthalate co-treated with mono-benzyl phthalate] affects the expression of HEYL mRNA (PMID 39752319)
- [monoethyl phthalate co-treated with mono-(2-ethylhexyl)phthalate co-treated with monobutyl phthalate co-treated with monoisononylphthalate co-treated with mono-isobutyl phthalate co-treated with mono-benzyl phthalate] affects the expression of HMGB2 mRNA (PMID 39752319)
- [monoethyl phthalate co-treated with mono-(2-ethylhexyl)phthalate co-treated with monobutyl phthalate co-treated with monoisononylphthalate co-treated with mono-isobutyl phthalate co-treated with mono-benzyl phthalate] affects the expression of HMMR mRNA (PMID 39752319)
- [monoethyl phthalate co-treated with mono-(2-ethylhexyl)phthalate co-treated with monobutyl phthalate co-treated with monoisononylphthalate co-treated with mono-isobutyl phthalate co-treated with mono-benzyl phthalate] affects the expression of HNRNPA1 mRNA (PMID 39752319)
- [monoethyl phthalate co-treated with mono-(2-ethylhexyl)phthalate co-treated with monobutyl phthalate co-treated with monoisononylphthalate co-treated with mono-isobutyl phthalate co-treated with mono-benzyl phthalate] results in increased expression of HP mRNA (PMID 39150890)
- [monoethyl phthalate co-treated with mono-(2-ethylhexyl)phthalate co-treated with monobutyl phthalate co-treated with monoisononylphthalate co-treated with mono-isobutyl phthalate co-treated with mono-benzyl phthalate] affects the expression of HPGD mRNA (PMID 39752319)
- [monoethyl phthalate co-treated with mono-(2-ethylhexyl)phthalate co-treated with mono-isobutyl phthalate co-treated with monoisononylphthalate co-treated with mono-benzyl phthalate] results in decreased expression of HSD17B1 mRNA (PMID 31884101)
- [monoethyl phthalate co-treated with mono-(2-ethylhexyl)phthalate co-treated with monobutyl phthalate co-treated with monoisononylphthalate co-treated with mono-isobutyl phthalate co-treated with mono-benzyl phthalate] results in decreased expression of HSD3B1 mRNA (PMID 39150890)
- [monoethyl phthalate co-treated with mono-(2-ethylhexyl)phthalate co-treated with mono-isobutyl phthalate co-treated with monoisononylphthalate co-treated with mono-benzyl phthalate] results in decreased expression of HSD3B1 mRNA (PMID 31884101)
- Colforsin inhibits the reaction [[monobutyl phthalate co-treated with mono-benzyl phthalate co-treated with mono-(2-ethylhexyl)phthalate co-treated with monoisononylphthalate] results in decreased expression of HSD3B2 mRNA] (PMID 31015488)
- [monobutyl phthalate co-treated with mono-benzyl phthalate co-treated with mono-(2-ethylhexyl)phthalate co-treated with monoisononylphthalate] results in decreased expression of HSD3B2 mRNA (PMID 31015488)
- [monoethyl phthalate co-treated with mono-(2-ethylhexyl)phthalate co-treated with monobutyl phthalate co-treated with monoisononylphthalate co-treated with mono-isobutyl phthalate co-treated with mono-benzyl phthalate] affects the expression of IGFBP2 mRNA (PMID 39752319)
- [monoethyl phthalate co-treated with mono-(2-ethylhexyl)phthalate co-treated with monobutyl phthalate co-treated with monoisononylphthalate co-treated with mono-isobutyl phthalate co-treated with mono-benzyl phthalate] affects the expression of IL25 mRNA (PMID 39752319)
- [monoethyl phthalate co-treated with mono-(2-ethylhexyl)phthalate co-treated with monobutyl phthalate co-treated with monoisononylphthalate co-treated with mono-isobutyl phthalate co-treated with mono-benzyl phthalate] affects the expression of INCENP mRNA (PMID 39752319)
- [monoethyl phthalate co-treated with mono-(2-ethylhexyl)phthalate co-treated with monobutyl phthalate co-treated with monoisononylphthalate co-treated with mono-isobutyl phthalate co-treated with mono-benzyl phthalate] affects the expression of IRF2BPL mRNA (PMID 39752319)
- [monoethyl phthalate co-treated with mono-(2-ethylhexyl)phthalate co-treated with monobutyl phthalate co-treated with monoisononylphthalate co-treated with mono-isobutyl phthalate co-treated with mono-benzyl phthalate] affects the expression of ITGA6 mRNA (PMID 39752319)
- [monoethyl phthalate co-treated with mono-(2-ethylhexyl)phthalate co-treated with monobutyl phthalate co-treated with monoisononylphthalate co-treated with mono-isobutyl phthalate co-treated with mono-benzyl phthalate] affects the expression of IZUMO4 mRNA (PMID 39752319)
- [monoethyl phthalate co-treated with mono-(2-ethylhexyl)phthalate co-treated with monobutyl phthalate co-treated with monoisononylphthalate co-treated with mono-isobutyl phthalate co-treated with mono-benzyl phthalate] affects the expression of JAM3 mRNA (PMID 39752319)
- [monoethyl phthalate co-treated with mono-(2-ethylhexyl)phthalate co-treated with monobutyl phthalate co-treated with monoisononylphthalate co-treated with mono-isobutyl phthalate co-treated with mono-benzyl phthalate] affects the expression of KAT2B mRNA (PMID 39752319)
- [monoethyl phthalate co-treated with mono-(2-ethylhexyl)phthalate co-treated with monobutyl phthalate co-treated with monoisononylphthalate co-treated with mono-isobutyl phthalate co-treated with mono-benzyl phthalate] affects the expression of KCNK1 mRNA (PMID 39752319)
- [monoethyl phthalate co-treated with mono-(2-ethylhexyl)phthalate co-treated with monobutyl phthalate co-treated with monoisononylphthalate co-treated with mono-isobutyl phthalate co-treated with mono-benzyl phthalate] affects the expression of KCTD14 mRNA (PMID 39752319)
- [monoethyl phthalate co-treated with mono-(2-ethylhexyl)phthalate co-treated with monobutyl phthalate co-treated with monoisononylphthalate co-treated with mono-isobutyl phthalate co-treated with mono-benzyl phthalate] affects the expression of KDELR2 mRNA (PMID 39752319)
- [monoethyl phthalate co-treated with mono-(2-ethylhexyl)phthalate co-treated with monobutyl phthalate co-treated with monoisononylphthalate co-treated with mono-isobutyl phthalate co-treated with mono-benzyl phthalate] affects the expression of KIF15 mRNA (PMID 39752319)
- [monoethyl phthalate co-treated with mono-(2-ethylhexyl)phthalate co-treated with monobutyl phthalate co-treated with monoisononylphthalate co-treated with mono-isobutyl phthalate co-treated with mono-benzyl phthalate] affects the expression of KIF5B mRNA (PMID 39752319)
- [monoethyl phthalate co-treated with mono-(2-ethylhexyl)phthalate co-treated with monobutyl phthalate co-treated with monoisononylphthalate co-treated with mono-isobutyl phthalate co-treated with mono-benzyl phthalate] affects the expression of KIFC1 mRNA (PMID 39752319)
- [monoethyl phthalate co-treated with mono-(2-ethylhexyl)phthalate co-treated with monobutyl phthalate co-treated with monoisononylphthalate co-treated with mono-isobutyl phthalate co-treated with mono-benzyl phthalate] affects the expression of KITL mRNA (PMID 39752319)
- [monoethyl phthalate co-treated with mono-(2-ethylhexyl)phthalate co-treated with monobutyl phthalate co-treated with monoisononylphthalate co-treated with mono-isobutyl phthalate co-treated with mono-benzyl phthalate] affects the expression of KNSTRN mRNA (PMID 39752319)
- [monoethyl phthalate co-treated with mono-(2-ethylhexyl)phthalate co-treated with monobutyl phthalate co-treated with monoisononylphthalate co-treated with mono-isobutyl phthalate co-treated with mono-benzyl phthalate] affects the expression of KPNA2 mRNA (PMID 39752319)
- [monoethyl phthalate co-treated with mono-(2-ethylhexyl)phthalate co-treated with monobutyl phthalate co-treated with monoisononylphthalate co-treated with mono-isobutyl phthalate co-treated with mono-benzyl phthalate] affects the expression of KRT79 mRNA (PMID 39752319)
- [monoethyl phthalate co-treated with mono-(2-ethylhexyl)phthalate co-treated with monobutyl phthalate co-treated with monoisononylphthalate co-treated with mono-isobutyl phthalate co-treated with mono-benzyl phthalate] affects the expression of LAYN mRNA (PMID 39752319)
- [monoethyl phthalate co-treated with mono-(2-ethylhexyl)phthalate co-treated with mono-isobutyl phthalate co-treated with monoisononylphthalate co-treated with mono-benzyl phthalate] results in decreased expression of LHCGR mRNA (PMID 31884101)
- [monobutyl phthalate co-treated with mono-benzyl phthalate co-treated with mono-(2-ethylhexyl)phthalate co-treated with monoisononylphthalate] results in decreased expression of LHR mRNA (PMID 31015488)
- [monoethyl phthalate co-treated with mono-(2-ethylhexyl)phthalate co-treated with monobutyl phthalate co-treated with monoisononylphthalate co-treated with mono-isobutyl phthalate co-treated with mono-benzyl phthalate] affects the expression of LOXL1 mRNA (PMID 39752319)
- [monoethyl phthalate co-treated with mono-(2-ethylhexyl)phthalate co-treated with monobutyl phthalate co-treated with monoisononylphthalate co-treated with mono-isobutyl phthalate co-treated with mono-benzyl phthalate] affects the expression of LRRC59 mRNA (PMID 39752319)
- [monoethyl phthalate co-treated with mono-(2-ethylhexyl)phthalate co-treated with monobutyl phthalate co-treated with monoisononylphthalate co-treated with mono-isobutyl phthalate co-treated with mono-benzyl phthalate] affects the expression of LRRN1 mRNA (PMID 39752319)
- [monoethyl phthalate co-treated with mono-(2-ethylhexyl)phthalate co-treated with monobutyl phthalate co-treated with monoisononylphthalate co-treated with mono-isobutyl phthalate co-treated with mono-benzyl phthalate] affects the expression of LSM2 mRNA (PMID 39752319)
- [monoethyl phthalate co-treated with mono-(2-ethylhexyl)phthalate co-treated with monobutyl phthalate co-treated with monoisononylphthalate co-treated with mono-isobutyl phthalate co-treated with mono-benzyl phthalate] affects the expression of MAD2L1 mRNA (PMID 39752319)
- [monoethyl phthalate co-treated with mono-(2-ethylhexyl)phthalate co-treated with monobutyl phthalate co-treated with monoisononylphthalate co-treated with mono-isobutyl phthalate co-treated with mono-benzyl phthalate] affects the expression of MAP2 mRNA (PMID 39752319)
- [monoethyl phthalate co-treated with mono-(2-ethylhexyl)phthalate co-treated with monobutyl phthalate co-treated with monoisononylphthalate co-treated with mono-isobutyl phthalate co-treated with mono-benzyl phthalate] affects the expression of MARK1 mRNA (PMID 39752319)
- [monoethyl phthalate co-treated with mono-(2-ethylhexyl)phthalate co-treated with monobutyl phthalate co-treated with monoisononylphthalate co-treated with mono-isobutyl phthalate co-treated with mono-benzyl phthalate] affects the expression of MCM3 mRNA (PMID 39752319)
- [monoethyl phthalate co-treated with mono-(2-ethylhexyl)phthalate co-treated with monobutyl phthalate co-treated with monoisononylphthalate co-treated with mono-isobutyl phthalate co-treated with mono-benzyl phthalate] affects the expression of MEG3 mRNA (PMID 39752319)
- [monoethyl phthalate co-treated with mono-(2-ethylhexyl)phthalate co-treated with monobutyl phthalate co-treated with monoisononylphthalate co-treated with mono-isobutyl phthalate co-treated with mono-benzyl phthalate] affects the expression of MFSD2A mRNA (PMID 39752319)
- [monoethyl phthalate co-treated with mono-(2-ethylhexyl)phthalate co-treated with monobutyl phthalate co-treated with monoisononylphthalate co-treated with mono-isobutyl phthalate co-treated with mono-benzyl phthalate] results in increased expression of MGLL mRNA (PMID 39150890)
- [monoethyl phthalate co-treated with mono-(2-ethylhexyl)phthalate co-treated with monobutyl phthalate co-treated with monoisononylphthalate co-treated with mono-isobutyl phthalate co-treated with mono-benzyl phthalate] affects the expression of MGST1 mRNA (PMID 39752319)
- [monoethyl phthalate co-treated with mono-(2-ethylhexyl)phthalate co-treated with monobutyl phthalate co-treated with monoisononylphthalate co-treated with mono-isobutyl phthalate co-treated with mono-benzyl phthalate] affects the expression of MIS18BP1 mRNA (PMID 39752319)
- [monoethyl phthalate co-treated with mono-(2-ethylhexyl)phthalate co-treated with monobutyl phthalate co-treated with monoisononylphthalate co-treated with mono-isobutyl phthalate co-treated with mono-benzyl phthalate] affects the expression of MKI67 mRNA (PMID 39752319)
- [monoethyl phthalate co-treated with mono-(2-ethylhexyl)phthalate co-treated with mono-isobutyl phthalate co-treated with monoisononylphthalate co-treated with mono-benzyl phthalate] results in decreased expression of MKI67 mRNA (PMID 31884101)
- [monoethyl phthalate co-treated with mono-(2-ethylhexyl)phthalate co-treated with monobutyl phthalate co-treated with monoisononylphthalate co-treated with mono-isobutyl phthalate co-treated with mono-benzyl phthalate] affects the expression of MMP3 mRNA (PMID 39752319)
- [monoethyl phthalate co-treated with mono-(2-ethylhexyl)phthalate co-treated with monobutyl phthalate co-treated with monoisononylphthalate co-treated with mono-isobutyl phthalate co-treated with mono-benzyl phthalate] affects the expression of MNS1 mRNA (PMID 39752319)
- [monoethyl phthalate co-treated with mono-(2-ethylhexyl)phthalate co-treated with monobutyl phthalate co-treated with monoisononylphthalate co-treated with mono-isobutyl phthalate co-treated with mono-benzyl phthalate] affects the expression of MRPS21 mRNA (PMID 39752319)
- [monoethyl phthalate co-treated with mono-(2-ethylhexyl)phthalate co-treated with monobutyl phthalate co-treated with monoisononylphthalate co-treated with mono-isobutyl phthalate co-treated with mono-benzyl phthalate] affects the expression of NCAPG mRNA (PMID 39752319)
- [monoethyl phthalate co-treated with mono-(2-ethylhexyl)phthalate co-treated with monobutyl phthalate co-treated with monoisononylphthalate co-treated with mono-isobutyl phthalate co-treated with mono-benzyl phthalate] affects the expression of NCAPH mRNA (PMID 39752319)
- [monoethyl phthalate co-treated with mono-(2-ethylhexyl)phthalate co-treated with monobutyl phthalate co-treated with monoisononylphthalate co-treated with mono-isobutyl phthalate co-treated with mono-benzyl phthalate] affects the expression of NDUFS4 mRNA (PMID 39752319)
- [monoethyl phthalate co-treated with mono-(2-ethylhexyl)phthalate co-treated with monobutyl phthalate co-treated with monoisononylphthalate co-treated with mono-isobutyl phthalate co-treated with mono-benzyl phthalate] affects the expression of NEK10 mRNA (PMID 39752319)
- [monoethyl phthalate co-treated with mono-(2-ethylhexyl)phthalate co-treated with monobutyl phthalate co-treated with monoisononylphthalate co-treated with mono-isobutyl phthalate co-treated with mono-benzyl phthalate] affects the expression of NPEPPS mRNA (PMID 39752319)
- [monoethyl phthalate co-treated with mono-(2-ethylhexyl)phthalate co-treated with monobutyl phthalate co-treated with monoisononylphthalate co-treated with mono-isobutyl phthalate co-treated with mono-benzyl phthalate] affects the expression of NPM1 mRNA (PMID 39752319)
- [monoethyl phthalate co-treated with mono-(2-ethylhexyl)phthalate co-treated with monobutyl phthalate co-treated with monoisononylphthalate co-treated with mono-isobutyl phthalate co-treated with mono-benzyl phthalate] affects the expression of NPY1R mRNA (PMID 39752319)
- [monoethyl phthalate co-treated with mono-(2-ethylhexyl)phthalate co-treated with mono-isobutyl phthalate co-treated with monoisononylphthalate co-treated with mono-benzyl phthalate] results in increased expression of NR1I3 mRNA (PMID 31884101)
- [monoethyl phthalate co-treated with mono-(2-ethylhexyl)phthalate co-treated with monobutyl phthalate co-treated with monoisononylphthalate co-treated with mono-isobutyl phthalate co-treated with mono-benzyl phthalate] affects the expression of NUP62CL mRNA (PMID 39752319)
- [monoethyl phthalate co-treated with mono-(2-ethylhexyl)phthalate co-treated with monobutyl phthalate co-treated with monoisononylphthalate co-treated with mono-isobutyl phthalate co-treated with mono-benzyl phthalate] affects the expression of NUSAP1 mRNA (PMID 39752319)
- [monoethyl phthalate co-treated with mono-(2-ethylhexyl)phthalate co-treated with monobutyl phthalate co-treated with monoisononylphthalate co-treated with mono-isobutyl phthalate co-treated with mono-benzyl phthalate] affects the expression of ODC1 mRNA (PMID 39752319)
- [monoethyl phthalate co-treated with mono-(2-ethylhexyl)phthalate co-treated with monobutyl phthalate co-treated with monoisononylphthalate co-treated with mono-isobutyl phthalate co-treated with mono-benzyl phthalate] affects the expression of PANK1 mRNA (PMID 39752319)
- [monoethyl phthalate co-treated with mono-(2-ethylhexyl)phthalate co-treated with monobutyl phthalate co-treated with monoisononylphthalate co-treated with mono-isobutyl phthalate co-treated with mono-benzyl phthalate] affects the expression of PBX1 mRNA (PMID 39752319)
- [monoethyl phthalate co-treated with mono-(2-ethylhexyl)phthalate co-treated with monobutyl phthalate co-treated with monoisononylphthalate co-treated with mono-isobutyl phthalate co-treated with mono-benzyl phthalate] affects the expression of PCLAF mRNA (PMID 39752319)
- [monoethyl phthalate co-treated with mono-(2-ethylhexyl)phthalate co-treated with monobutyl phthalate co-treated with monoisononylphthalate co-treated with mono-isobutyl phthalate co-treated with mono-benzyl phthalate] affects the expression of PCSK5 mRNA (PMID 39752319)
- [monoethyl phthalate co-treated with mono-(2-ethylhexyl)phthalate co-treated with monobutyl phthalate co-treated with monoisononylphthalate co-treated with mono-isobutyl phthalate co-treated with mono-benzyl phthalate] affects the expression of PIK3R1 mRNA (PMID 39752319)
- [monoethyl phthalate co-treated with mono-(2-ethylhexyl)phthalate co-treated with monobutyl phthalate co-treated with monoisononylphthalate co-treated with mono-isobutyl phthalate co-treated with mono-benzyl phthalate] affects the expression of PLA1A mRNA (PMID 39752319)
- [monoethyl phthalate co-treated with mono-(2-ethylhexyl)phthalate co-treated with monobutyl phthalate co-treated with monoisononylphthalate co-treated with mono-isobutyl phthalate co-treated with mono-benzyl phthalate] results in increased expression of PLIN1 mRNA (PMID 39150890)
- [monoethyl phthalate co-treated with mono-(2-ethylhexyl)phthalate co-treated with monobutyl phthalate co-treated with monoisononylphthalate co-treated with mono-isobutyl phthalate co-treated with mono-benzyl phthalate] affects the expression of PLIN2 mRNA (PMID 39752319)
- [monoethyl phthalate co-treated with mono-(2-ethylhexyl)phthalate co-treated with monobutyl phthalate co-treated with monoisononylphthalate co-treated with mono-isobutyl phthalate co-treated with mono-benzyl phthalate] affects the expression of PLK1 mRNA (PMID 39752319)
- [monoethyl phthalate co-treated with mono-(2-ethylhexyl)phthalate co-treated with monobutyl phthalate co-treated with monoisononylphthalate co-treated with mono-isobutyl phthalate co-treated with mono-benzyl phthalate] affects the expression of PLK4 mRNA (PMID 39752319)
- [monoethyl phthalate co-treated with mono-(2-ethylhexyl)phthalate co-treated with monobutyl phthalate co-treated with monoisononylphthalate co-treated with mono-isobutyl phthalate co-treated with mono-benzyl phthalate] affects the expression of PLTP mRNA (PMID 39752319)
- [monoethyl phthalate co-treated with mono-(2-ethylhexyl)phthalate co-treated with monobutyl phthalate co-treated with monoisononylphthalate co-treated with mono-isobutyl phthalate co-treated with mono-benzyl phthalate] results in increased expression of PLTP mRNA (PMID 39150890)
- [monoethyl phthalate co-treated with mono-(2-ethylhexyl)phthalate co-treated with monobutyl phthalate co-treated with monoisononylphthalate co-treated with mono-isobutyl phthalate co-treated with mono-benzyl phthalate] affects the expression of PLXNB1 mRNA (PMID 39752319)
- [monoethyl phthalate co-treated with mono-(2-ethylhexyl)phthalate co-treated with monobutyl phthalate co-treated with monoisononylphthalate co-treated with mono-isobutyl phthalate co-treated with mono-benzyl phthalate] affects the expression of PNOC mRNA (PMID 39752319)
- [monoethyl phthalate co-treated with mono-(2-ethylhexyl)phthalate co-treated with mono-isobutyl phthalate co-treated with monoisononylphthalate co-treated with mono-benzyl phthalate] results in decreased expression of PPARA mRNA (PMID 31884101)
- [monoethyl phthalate co-treated with mono-(2-ethylhexyl)phthalate co-treated with mono-isobutyl phthalate co-treated with monoisononylphthalate co-treated with mono-benzyl phthalate] results in increased expression of PPARD mRNA (PMID 31884101)
- [monoethyl phthalate co-treated with mono-(2-ethylhexyl)phthalate co-treated with mono-isobutyl phthalate co-treated with monoisononylphthalate co-treated with mono-benzyl phthalate] results in increased expression of PPARG mRNA (PMID 31884101)
- [monoethyl phthalate co-treated with mono-(2-ethylhexyl)phthalate co-treated with monobutyl phthalate co-treated with monoisononylphthalate co-treated with mono-isobutyl phthalate co-treated with mono-benzyl phthalate] affects the expression of PPIH mRNA (PMID 39752319)
- [monoethyl phthalate co-treated with mono-(2-ethylhexyl)phthalate co-treated with monobutyl phthalate co-treated with monoisononylphthalate co-treated with mono-isobutyl phthalate co-treated with mono-benzyl phthalate] affects the expression of PPM1L mRNA (PMID 39752319)
- [monoethyl phthalate co-treated with mono-(2-ethylhexyl)phthalate co-treated with monobutyl phthalate co-treated with monoisononylphthalate co-treated with mono-isobutyl phthalate co-treated with mono-benzyl phthalate] affects the expression of PRC1 mRNA (PMID 39752319)
- [monoethyl phthalate co-treated with mono-(2-ethylhexyl)phthalate co-treated with monobutyl phthalate co-treated with monoisononylphthalate co-treated with mono-isobutyl phthalate co-treated with mono-benzyl phthalate] affects the expression of PRDM1 mRNA (PMID 39752319)
- [monoethyl phthalate co-treated with mono-(2-ethylhexyl)phthalate co-treated with monobutyl phthalate co-treated with monoisononylphthalate co-treated with mono-isobutyl phthalate co-treated with mono-benzyl phthalate] affects the expression of PSMA3 mRNA (PMID 39752319)
- [monoethyl phthalate co-treated with mono-(2-ethylhexyl)phthalate co-treated with monobutyl phthalate co-treated with monoisononylphthalate co-treated with mono-isobutyl phthalate co-treated with mono-benzyl phthalate] affects the expression of PTTG1 mRNA (PMID 39752319)
- [monoethyl phthalate co-treated with mono-(2-ethylhexyl)phthalate co-treated with monobutyl phthalate co-treated with monoisononylphthalate co-treated with mono-isobutyl phthalate co-treated with mono-benzyl phthalate] affects the expression of RACK1 mRNA (PMID 39752319)
- [monoethyl phthalate co-treated with mono-(2-ethylhexyl)phthalate co-treated with monobutyl phthalate co-treated with monoisononylphthalate co-treated with mono-isobutyl phthalate co-treated with mono-benzyl phthalate] affects the expression of RAN mRNA (PMID 39752319)
- [monoethyl phthalate co-treated with mono-(2-ethylhexyl)phthalate co-treated with monobutyl phthalate co-treated with monoisononylphthalate co-treated with mono-isobutyl phthalate co-treated with mono-benzyl phthalate] affects the expression of RASL11A mRNA (PMID 39752319)
- [monoethyl phthalate co-treated with mono-(2-ethylhexyl)phthalate co-treated with monobutyl phthalate co-treated with monoisononylphthalate co-treated with mono-isobutyl phthalate co-treated with mono-benzyl phthalate] affects the expression of RBM3 mRNA (PMID 39752319)
- [monoethyl phthalate co-treated with mono-(2-ethylhexyl)phthalate co-treated with monobutyl phthalate co-treated with monoisononylphthalate co-treated with mono-isobutyl phthalate co-treated with mono-benzyl phthalate] affects the expression of RCN3 mRNA (PMID 39752319)
